MNXR201555: reaction in the MetaNetX namespace

Reaction: NADH (MNXM10) + 2 Fe(3+)-[Dph3] (MNXM1563359) = 2 Fe(2+)-[Dph3] (MNXM1563358) + NAD(+) (MNXM8)
Not balanced or not checked.
Compounds:
- NADH (MNXM10; chebi:57945), C21H27N7O14P2, charge -2, SMILES NC(=O)C1=CN([C@@H]2O[C@H](COP(=O)([O-])OP(=O)([O-])OC[C@H]3O[C@@H](N4C=NC5=C4N=CN=C5N)[C@H](O)[C@@H]3O)[C@@H](O)[C@H]2O)C=CC1
- Fe(3+)-[Dph3] (MNXM1563359; rheaG:18003)
- Fe(2+)-[Dph3] (MNXM1563358; rheaG:18002)
- NAD(+) (MNXM8; chebi:57540), C21H26N7O14P2, charge -1, SMILES NC(=O)C1=CC=C[N+]([C@@H]2O[C@H](COP(=O)([O-])OP(=O)([O-])OC[C@H]3O[C@@H](N4C=NC5=C4N=CN=C5N)[C@H](O)[C@@H]3O)[C@@H](O)[C@H]2O)=C1

The same reaction in each source database:
- Rhea 71231: 2 Fe(3+)-[Dph3] + NADH = 2 Fe(2+)-[Dph3] + NAD(+) + H(+)
